CASC3
Type: protein
Organism: Homo sapiens
Identifier: O15234
Protein name: Protein CASC3

Curated causal relations that act on it:
TNKS (Poly [ADP-ribose] polymerase tankyrase-1) destabilizes CASC3 by ADP-ribosylation.
  Evidence (PMID 21478859; Homo sapiens): Here, we identify RNF146, a RING-domain E3 ubiquitin ligase, as a positive regulator of Wnt signalling. RNF146 promotes Wnt signalling by mediating tankyrase-dependent degradation of axin. Mechanistically, RNF146 directly interacts with poly(ADP-ribose) through its WWE domain, and promotes degradation of PARsylated proteins. Using proteomics approaches, we have identified BLZF1 and CASC3 as further substrates targeted by tankyrase and RNF146 for degradation.

TNKS2 (Poly [ADP-ribose] polymerase tankyrase-2) destabilizes CASC3 by ADP-ribosylation.
  Evidence (PMID 21478859; Homo sapiens): Here, we identify RNF146, a RING-domain E3 ubiquitin ligase, as a positive regulator of Wnt signalling. RNF146 promotes Wnt signalling by mediating tankyrase-dependent degradation of axin. Mechanistically, RNF146 directly interacts with poly(ADP-ribose) through its WWE domain, and promotes degradation of PARsylated proteins. Using proteomics approaches, we have identified BLZF1 and CASC3 as further substrates targeted by tankyrase and RNF146 for degradation.

RNF146 (E3 ubiquitin-protein ligase RNF146) destabilizes CASC3 by ubiquitination.
  Evidence (PMID 21478859; Homo sapiens): Here, we identify RNF146, a RING-domain E3 ubiquitin ligase, as a positive regulator of Wnt signalling. RNF146 promotes Wnt signalling by mediating tankyrase-dependent degradation of axin. Mechanistically, RNF146 directly interacts with poly(ADP-ribose) through its WWE domain, and promotes degradation of PARsylated proteins. Using proteomics approaches, we have identified BLZF1 and CASC3 as further substrates targeted by tankyrase and RNF146 for degradation.